Target: CLEC2L
Organism: Homo sapiens
Identifier: P0C7M8
Protein name: C-type lectin domain family 2 member L

Regulation collected from pathway and interaction resources:
1. IGSF11 (Immunoglobulin superfamily member 11) acts on CLEC2L [Cellinker; PMID 32589946]
2. NCAM1 (Neural cell adhesion molecule 1) acts on CLEC2L [Cellinker; PMID 32589946]

Intercellular roles and location: adhesion, cell adhesion, cell surface ligand, plasma membrane, receptor, transmembrane, transmembrane predicted